The Notch pathway in ovarian carcinomas and adenomas
The Notch pathway in ovarian carcinomas and adenomas. O Hopfer, et al. Br J Cancer. 2005 Sep 19;93(6):709-718. PMC2361628, F1

Notch signal transduction elements: (1) Post-translational modification of precursor Notch-protein includes cleavage by a Furin-like convertase and glycosylation by members of the Fringe family (Radical (R), Manic (M), Lunatic (L)) in the trans-Golgi. (2) Adherence of Notch extracellular domain (ECN) with Notch intracellular domain (ICN) results in mature Notch heterodimers that are transferred to the cell membrane. Receptor interaction with ligands of the DSL-family (Delta, Serrate, Lag3) on neighbouring cells is modulated by Fringe modification of ECN. (3) E3 ubiquitin ligases (Mindbomb and Neutralised) control the turnover of DSL-ligands on signalling cells. (4) Ligand availability is further regulated by the metalloprotease Kuzbanian, shedding the extracellular domain of the transmembrane ligand protein. (5) Successful interaction of extracellular ligand regions with EGF-like repeats of ECN lead to (6) successive cleavage of Notch transmembrane domain by the disintegrin-metalloprotease tumour necrosis factor-α-converting enzyme (TACE) and the γ-secretase Presenillin. (7) ICN is released and translocates to the nucleus where it interacts with CSL1, replacing CSL-repressors (CoR) and forming a transcription complex with Mastermind-like factors (MAML) and transcriptional coactivators (CoA). (8) This transcriptional complex activates downstream target genes, including members of the Hairy enhancer of split (HES) family of transcriptional repressors (bHLH). (9) These HES proteins excert their function together with the Transducin-like enhancer of split (TSL) family of corepressors. Other target genes are tissue specific. (10) The half-life of ICN is regulated by E3 ligases of the Sel-10 family before proteasome degradation. (11) A CSL-independent Notch pathway involves the interaction of ICN with deltex, a cytosolic protein and positive regulator of Notch signalling. Adopted from .
